A compound

[Properties]
- Formula: C39H64N7O17P3S
- Exact mass: 1027.3292
- Mol weight: 1027.95

[Reactions]
- this compound + 2 Ferrocytochrome b5 + Oxygen + 2 H+ <=> (6Z,9Z,12Z,15Z)-Octadecatetraenoyl-CoA + 2 Ferricytochrome b5 + 2 H2O (R07933, EC 1.14.19.3)
- this compound + H2O <=> CoA + (9Z,12Z,15Z)-Octadecatrienoic acid (R08178, EC 3.1.2.2)
- Linoleoyl-CoA + 2 Ferrocytochrome b5 + Oxygen + 2 H+ <=> this compound + 2 Ferricytochrome b5 + 2 H2O (R12205, EC 1.14.19.-)

[Pathways]
- Biosynthesis of unsaturated fatty acids (map01040)
- Fatty acid metabolism (map01212)

[Classification]
- Lipids > FA  Fatty acyls > FA07 Fatty esters > FA0705 Fatty acyl CoAs

This compound is (9Z,12Z,15Z)-Octadecatrienoyl-CoA.
KEGG compound C16162
Also called: alpha-Linolenoyl-CoA

[Cross-references]
- PubChem: 47205472
- ChEBI: 190939 51985
- LIPIDMAPS: LMFA07050286
- NIKKAJI: J2.798.455J
